SWH1 (SGD:S000000081)
GO-CAM causal activity model. Organism: Saccharomyces cerevisiae S288C.

Annotated activities:
- SWH1 has lipid binding [PMID 20008566]
- SWH1 acts in sterol transport [PMID 16585271]
- SWH1 acts in maintenance of cell polarity [PMID 17004323]
- SWH1 acts in piecemeal microautophagy of the nucleus [PMID 15367582]
- SWH1 acts in endocytosis [PMID 15173322]
- SWH1 acts in exocytosis [PMID 17004323]
- SWH1 has sterol transfer activity [PMID 20008566]
Other statements:
- SWH1 (located in Golgi trans cisterna) [PMID 11408574]
- SWH1 (located in early endosome) [PMID 11408574]
- SWH1 (located in endoplasmic reticulum) [PMID 12727870]
- SWH1 (located in nuclear envelope) [PMID 12727870]
- SWH1 (located in nucleus-vacuole junction) [PMID 25420878]